SCTR-AS1 (Homo sapiens): relations recorded in Comparative Toxicogenomics Database

SCTR-AS1 is affected by N-Nitrosopyrrolidine [PMID 32234424]; benzo[a]pyrene [PMID 32234424].